# Pax2 (paired box 2)

Organism: Mus musculus
Source: TRRUST v2
Content: regulatory links found by sentence-based text mining and checked by hand

Activated targets (5):
- Robo3 (roundabout guidance receptor 3): PMID 12200151
- Ccnd1 (cyclin D1): PMID 23135283
- Gcg (glucagon): PMID 11940591
- Wt1 (WT1 transcription factor): PMID 9336463, 9178767
- Ret (ret proto-oncogene): PMID 17047028

Repressed targets (3):
- Gbx2 (gastrulation brain homeobox 2): PMID 17166916
- Pax6 (paired box 6): PMID 11003833
- Trp53 (transformation related protein 53): PMID 8521821

Targets, direction not stated (6):
- Eya1 (EYA transcriptional coactivator and phosphatase 1): PMID 16916509
- En2 (engrailed 2): PMID 10640701, 8625814
- Emx2 (empty spiracles homeobox 2): PMID 21731775
- Sfrp2 (secreted frizzled-related protein 2): PMID 14561758
- Neurog2 (neurogenin 2): PMID 23515312
- Pou3f3 (POU domain, class 3, transcription factor 3): PMID 15872005
